Automatic matches of the figure's words to Homo sapiens gene names (unchecked): FGA, FGB, FGG, SEMA6A, COL6A1, COL6A2, COL6A3, COL6A5, COL6A6, COL7A1, COL8A1, COL8A2, COL9A1, COL9A2, COL9A3, COL10A1, COL11A1, COL11A2, COL12A1, COL13A1, COL14A1, COL15A1, COL16A1, COL17A1, COL18A1, COL19A1, COL20A1, COL21A1, COL22A1, COL23A1, COL24A1, COL25A1, COL26A1, COL27A1, COL28A1, COL1A1, COL1A2, COL4A1, COL4A2, COL4A3, COL4A4, COL4A5, COL4A6, COL5A1, COL5A2, COL5A3, COL3A1, TIMP1, TGFB1, TGFB2, TGFB3, SMAD1, SMAD4, SMAD5, SMAD6, SMAD7, SMAD9, SMAD2, SMAD3, CREBBP, EIF4E, OPN1LW, PAG1, PCBP4

Caption: TGF-β signalling pathway activation. The damaged alveolar epithelial cells stimulate TGF-β signalling, during this process the latent TGF-β escapes the LLC complex and binds with the TGF-β1 receptor which activates SMAD along the way interferes with the collagen genes like COL1A1, COL1A3, TIMP1 and increases the collagen deposition leading to varied ECM depositions.
Paper: Lung fibrosis: Post-COVID-19 complications and evidences. Rishabh Hirawat, et al. Int Immunopharmacol. 2022 Nov 4 ;116:109418-109418. PMC9633631, F2
Pathway figure: Lung fibrosis: Post-COVID-19 complications and evidences
